Automatic matches of the figure's words to Homo sapiens gene names (unchecked): BATF, ZAP70, CD80, MTOR, CD28, JAK1, JAK2, STAT1, JAK3, STAT6

Caption: PD-1 signaling in T cells and macrophages. A Mechanisms of PD-1 signaling in T cells. PD-1 inhibits T cell function by recruiting phosphatases SHP-1/SHP-2 to the ITIM/ITSM domain in the PD-1 tail and increasing the expression of transcription factor BATF. In addition, PD-1 inhibitory signaling antagonizes positive T cell signaling events triggered by (1) TCR interacting with MHC and (2) CD28 interacting with CD80. (3) PD-1 signaling inhibits ZAP70 and the RAS-ERK and PI3K-AKT-mTOR signaling pathways. B Mechanisms of PD-1 signaling in macrophages. PD-1 inhibits macrophage function by recruiting phosphatases SHP-1/SHP-2 to the ITIM/ITSM domain in the PD-1 tail, leading to inhibition of the PI3K-NF-κB signaling pathway. Moreover, PD-1 signaling suppresses IFN-γ-activated M1 macrophage polarization by reducing the phosphorylation of STAT1 and the secretion of IL-12, while promoting IL-4-activated M2 macrophage polarization by increasing STAT6 phosphorylation. Red lines ending in a bar represent inhibitory signaling, and black arrows indicate positive signaling. Abbreviations: PD-1, programmed cell death protein 1; PD-L1/2, PD-1 ligands, PD-L1 (B7-H1) and PD-L2 (B7-DC); ITIM, immunoreceptor tyrosine-based inhibitory motif; ITSM, immunoreceptor tyrosine-based switch motif; SHP, Src homology 2 domain-containing protein tyrosine phosphatase; BATF, basic leucine zipper ATF-like transcription factor; MHC, major histocompatibility complex; TCR, T cell receptor; CD, cluster of differentiation; ZAP70, zeta-chain-associated protein kinase 70; RAS, a small GTPase encoding RAS (retrovirus-associated DNA sequences); ERK, extracellular signal-regulated kinase; PI3K, type I phosphatidylinositol 3-kinase; AKT, serine/threonine-specific protein kinase; mTOR, mammalian target of rapamycin; PKC-θ, protein kinase C theta; NF-κB, nuclear factor kappa B; p-STAT1/6, phosphorylated signal transducer and activator of transcription 1/6; IL, interleukin; IFN-γ, interferon gamma; JAK, Janus kinase.
Paper: Emerging Role of PD-1 in the Central Nervous System and Brain Diseases. Junli Zhao, et al. Neurosci Bull. 2021 Aug;37(8):1188-1202. PMC8353059, F2
Pathway figure: Emerging Role of PD-1 in the Central Nervous System and Brain Diseases
